P2RY8-mediated signaling via G-alpha-13activating RhoA following activation by S-geranylgeranyl-glutathione (Human).
GO-CAM causal activity model. Organism: Homo sapiens.

Activities:
1. G protein-coupled receptor activity, enabled by P2RY8 [direct assay: PMID 25274307]
   occurs in: plasma membrane [PMID 25274307]
   part of: Rho-activating G protein-coupled receptor signaling pathway [PMID 25274307]
   small-molecule activator (+): S-[(2E,6E,10E)-geranylgeranyl]-L-glutathione(1-)
   directly positively regulates (+) step 2 (GNA13 G protein activity) [direct assay: PMID 25274307]

2. G protein activity, enabled by GNA13 [direct assay: PMID 10199825]
   occurs in: cytoplasmic side of plasma membrane [PMID 10747909]
   part of: Rho-activating G protein-coupled receptor signaling pathway [PMID 10199825]
   directly positively regulates (+) step 3 (ARHGEF12 guanyl-nucleotide exchange factor activity) [direct assay: PMID 10199825]

3. guanyl-nucleotide exchange factor activity, enabled by ARHGEF12 [direct assay: PMID 11094164]
   input: RHOA [PMID 11094164]
   part of: Rho-activating G protein-coupled receptor signaling pathway [PMID 11094164]
   directly positively regulates (+) step 4 (RHOA G protein activity) [direct assay: PMID 11094164]

4. G protein activity, enabled by RHOA [direct assay: PMID 23940119]
   occurs in: cytosol [PMID 1328215]
   part of: Rho protein signal transduction [PMID 23241886, PMID 26529257, PMID 31570889]

Gene products: ARHGEF12, GNA13, P2RY8, RHOA